Caption: The biosynthetic pathway of Monacolin K. Abbreviations: SAM, S-Adenosyl methionine; R, 2-[(2R,4R)-4-hydroxy-6-oxo-2-tetrahydropyranyl]-ethyl.
Paper: Quality and Authenticity Control of Functional Red Yeast Rice—A Review. Jiawen Song, et al. Molecules. 2019 May;24(10):1944. PMC6572552, F4
Pathway figure: The biosynthetic pathway of Monacolin K
